20-hydroxyvitamin D2
Homo sapiens, Comparative Toxicogenomics Database, MeSH C512456

Interactions in context:
- CYP11A1 protein results in increased chemical synthesis of 20-hydroxyvitamin D2 (PMID 24382416)

Effects on cell and tissue processes:
- [22-hydroxycholesterol results in decreased xenobiotic metabolic process] which results in decreased hydroxylation of 20-hydroxyvitamin D2, in Placenta, Mitochondria (PMID 24382416)
